An enzyme

## Reaction
* 2-phospho-D-glycerate = 3-phospho-D-glycerate

## Reactions in KEGG
* 2-Phospho-D-glycerate <=> 3-Phospho-D-glycerate (R01518)

## Substrates
* 2-phospho-D-glycerate

## Products
* 3-phospho-D-glycerate

## Pathways
* Glycolysis / Gluconeogenesis (map00010)
* Glycine, serine and threonine metabolism (map00260)
* Methane metabolism (map00680)
* Metabolic pathways (map01100)
* Biosynthesis of secondary metabolites (map01110)
* Microbial metabolism in diverse environments (map01120)

Name of this enzyme: phosphoglycerate mutase (2,3-diphosphoglycerate-independent)
EC 5.4.2.12
Class: Isomerases > Intramolecular transferases > Phosphotransferases (phosphomutases)
Systematic name: D-phosphoglycerate 2,3-phosphomutase (2,3-diphosphoglycerate-independent)
Also called: cofactor independent phosphoglycerate mutase; 2,3-diphosphoglycerate-independent phosphoglycerate mutase; phosphoglycerate phosphomutase (ambiguous); phosphoglyceromutase (ambiguous); monophosphoglycerate mutase (ambiguous); monophosphoglyceromutase (ambiguous); GriP mutase (ambiguous); PGA mutase (ambiguous); iPGM; iPGAM; PGAM-i

## Comment
* The enzymes from higher plants, algae, some fungi, nematodes, sponges, coelenterates, myriapods, arachnids, echinoderms, archaea and some bacteria (particularly Gram-positive) have maximum activity in the absence of 2,3-bisphospho-D-glycerate. cf. EC 5.4.2.11 phosphoglycerate mutase (2,3-diphosphoglycerate-dependent). The enzyme contains two Mn2+ (or in some species two Co2+ ions). The reaction involves a phosphotransferase reaction to serine followed by transfer back to the glycerate at the other position. Both metal ions are involved in the reaction.

## Orthologs
* 2,3-bisphosphoglycerate-independent phosphoglycerate mutase (apgM, K15635)
* 2,3-bisphosphoglycerate-independent phosphoglycerate mutase (gpmI, K15633): Arabidopsis iPGAM1, iPGAM2; E. coli gpmM

## History
* EC 5.4.2.12 created 2013

## References
* Jedrzejas MJ et al. Mechanism of catalysis of the cofactor-independent phosphoglycerate mutase from Bacillus stearothermophilus. Crystal structure of the complex with 2-phosphoglycerate. J Biol Chem 275:23146-53 (2000) PMID:10764795
* Rigden DJ et al. Insights into the catalytic mechanism of cofactor-independent phosphoglycerate mutase from X-ray crystallography, simulated dynamics and molecular modeling. J Mol Biol 328:909-20 (2003) PMID:12729763
* Zhang Y et al. Cofactor-independent phosphoglycerate mutase has an essential role in Caenorhabditis elegans and is conserved in parasitic nematodes. J Biol Chem 279:37185-90 (2004) PMID:15234973
* Nukui M et al. Structure and molecular mechanism of Bacillus anthracis cofactor-independent phosphoglycerate mutase: a crucial enzyme for spores and growing cells of Bacillus species. Biophys J 92:977-88 (2007) PMID:17085493
* Nowicki MW et al. Crystal structures of Leishmania mexicana phosphoglycerate mutase suggest a one-metal mechanism and a new enzyme subclass. J Mol Biol 394:535-43 (2009) PMID:19781556
* Mercaldi GF et al. Structural role of the active-site metal in the conformation of Trypanosoma brucei phosphoglycerate mutase. FEBS J 279:2012-21 (2012) PMID:22458781
